Organism: Streptococcus pneumoniae serotype 19F (strain G54)

Sub-pathway: D-glyceraldehyde 3-phosphate and glycerone phosphate from D-tagatose 6-phosphate
Step 1 of 2: Tagatose-6-phosphate kinase, gene lacC (SPG_1086), UniProt B5E4T0, EC 2.7.1.144
  D-tagatofuranose 6-phosphate + ATP = D-tagatofuranose 1,6-bisphosphate + ADP + H(+) [RHEA:12420]
  Evidence for the pathway: by sequence model

Pathway: D-tagatose 6-phosphate degradation (carbohydrate metabolism) in Streptococcus pneumoniae serotype 19F (strain G54).
